Organism: Escherichia coli (strain SE11)

Sub-pathway: phosphatidate from CDP-diacylglycerol
Step 1 of 1: CDP-diacylglycerol pyrophosphatase, gene cdh (ECSE_4207), UniProt B6I4R1, EC 3.6.1.26
  a CDP-1,2-diacyl-sn-glycerol + H2O = a 1,2-diacyl-sn-glycero-3-phosphate + CMP + 2 H(+) [RHEA:15221]
  Location: Cell inner membrane; Single-pass membrane protein
  Evidence for the pathway: by sequence model

Pathway: CDP-diacylglycerol degradation (phospholipid metabolism) in Escherichia coli (strain SE11).
